MNXR203138: reaction in the MetaNetX namespace

Reaction: 3 reduced [NADPH--hemoprotein reductase] + motiol + 3 O2 = 3 oxidized [NADPH--hemoprotein reductase] + 4beta-carboxyl motiol + 4 H2O
Not balanced or not checked.
Compounds:
- reduced [NADPH--hemoprotein reductase] (MNXM1090405; rheaG:11964)
- motiol (MNXM1411689; chebi:231458), C30H50O, charge 0, SMILES CC(C)[C@H]1CC[C@@H]2[C@]1(C)CC[C@]1(C)C3=CC[C@H]4C(C)(C)[C@@H](O)CC[C@]4(C)[C@H]3CC[C@@]21C
- O2 (MNXM735438; chebi:15379), O2, charge 0, SMILES O=O
- oxidized [NADPH--hemoprotein reductase] (MNXM1090406; rheaG:11965)
- 4beta-carboxyl motiol (MNXM1411690; chebi:231459), C30H47O3, charge -1, SMILES CC(C)[C@H]1CC[C@@H]2[C@]1(C)CC[C@]1(C)C3=CC[C@@H]4[C@](C)(CC[C@H](O)[C@@]4(C)C(=O)[O-])[C@H]3CC[C@@]21C
- H2O (WATER; mnx:WATER), H2O, charge 0, SMILES [H]O[H]

The same reaction in each source database:
- Rhea 80219: motiol + 3 reduced [NADPH--hemoprotein reductase] + 3 O2 = 4beta-carboxyl motiol + 3 oxidized [NADPH--hemoprotein reductase] + 4 H2O + 4 H(+)
